Organisms with evidence: Crithidia fasciculata, Fasciola hepatica, Leishmania infantum, Leishmania mexicana, Phytomonas, Trypanosoma brucei, Trypanosoma cruzi
Source: MetaCyc
The source copy stores no step order; order and directions below are inferred from shared metabolites.

Reaction steps:
1. pyruvate + coenzyme A + NAD+ => acetyl-CoA + CO2 + NADH (EC 1.2.1.104)
   enzyme: pyruvate dehydrogenase [Synechococcus elongatus], encoded by pdhB (Q31RZ4) + pdhA (Q31LU5) + pdhC (Q31PC1) + pdhD (Q31NZ1)
   enzyme: pyruvate dehydrogenase, gene not recorded (protein pyruvate dehydrogenase component E1β subunit + pyruvate dehydrogenase component E1α subunit + pyruvate dehydrogenase dihydrolipoamide acetyltransferase component + pyruvate dehydrogenase dihydrolipoamide dehydrogenase component + pyruvate dehydrogenase dihydrolipoamide dehydrogenase binding protein)
   enzyme: pyruvate dehydrogenase [Ascaris suum], encoded by DLD (Q9XLX6) + AF123459 (Q9XYS5) + DLAT (F1KT84) + PDHA1 (P26267) + PDHB (P26269)
   enzyme: pyruvate dehydrogenase [Mycoplasma pneumoniae], encoded by pdhB (MPN_392) + pdhA (MPN_393) + pdhC (MPN_391) + pdhD (MPN_390)
   enzyme: pyruvate dehydrogenase [Homo sapiens], encoded by PDHA1 (P08559) + PDHB (P11177) + DLAT (P10515) + PDHX (O00330) + DLD (P09622); located in mitochondrion
   enzyme: pyruvate dehydrogenase, gene not recorded (protein pyruvate dehydrogenase + dihydrolipoyl transacetylase + dihydrolipoyl dehydrogenase); cofactors: Mg2+; activated by palmitate; inhibited by oleate, NADH, acetyl-CoA
   enzyme: pyruvate dehydrogenase [Escherichia coli], encoded by lpd (b0116) + aceE (b0114); cofactors: thiamine diphosphate, FAD, Mg2+; located in inner membrane (sensu Gram-negative Bacteria), cytosol
   enzyme: pyruvate dehydrogenase [Escherichia coli], encoded by aceF
2. succinate + acetyl-CoA <=> succinyl-CoA + acetate (EC 2.8.3.18)
   enzyme: acetyl:succinate CoA-transferase, gene not recorded
   enzyme: succinyl-CoA:acetate CoA-transferase [Fasciola hepatica], encoded by ASCT (C6EUD4); located in mitochondrion
   enzyme: succinyl-CoA:CoA transferase [Clostridium kluyveri], encoded by cat1 (CKL_3016)
   enzyme: succinyl-CoA:acetate CoA-transferase [Acetobacter aceti], encoded by aarC (B3EY95)
   enzyme: acetyl:succinate CoA-transferase [Trypanosoma brucei], encoded by ASCT; located in mitochondrial lumen
3. succinate + coenzyme A + ATP <=> succinyl-CoA + ADP + phosphate (EC 6.2.1.5)
   enzyme: succinyl-CoA synthetase [Trypanosoma brucei], encoded by Tb927.3.2230 (Q582T6) + Tb10.6k15.3250 (Q38AM2)
   enzyme: succinyl-CoA ligase [Homo sapiens], encoded by SUCLA2 (Q9P2R7) + SUCLG1 (P53597)
   enzyme: succinate-CoA ligase, gene not recorded
   enzyme: succinyl-CoA synthetase, gene not recorded
   enzyme: succinyl-CoA synthetase [Trichomonas vaginalis], encoded by α-SCS2 (P53400) + β-SCS (Q03184); cofactors: Mg2+
   enzyme: succinyl-CoA synthetase [Escherichia coli], encoded by sucD (b0729) + sucC (b0728); cofactors: Mg2+; activated by ADP; located in cytosol
   enzyme: succinyl-CoA synthetase, gene not recorded; cofactors: Mg2+
   enzyme: succinyl-CoA synthetase (ADP-forming) [Advenella mimigardefordensis DPN7], encoded by sucD (B3TZD9) + sucC (B3TZD8); cofactors: Mn2+
   enzyme: Succinyl-CoA ligase [Mycobacterium tuberculosis], encoded by sucD (Rv0952) + sucC (Rv0951)

Genes (24): pdhB, pdhA, pdhC, pdhD, DLD, AF123459, DLAT, PDHA1, PDHB, PDHX, lpd, aceE, aceF, ASCT, cat1, aarC, Tb927.3.2230, Tb10.6k15.3250, SUCLA2, SUCLG1, α-SCS2, β-SCS, sucD, sucC

This is the pathway pyruvate fermentation to acetate V

Identifier: PWY-5537
Synonyms: acetate fermentation; acetate:succinate CoA transferase/SCoAS cycle; ASCT cycle; pyruvic acid fermentation to acetic acid V; acetic acid fermentation; SCACT/SCS pathway
Pathway class: Pyruvate Fermentation to Acetate
Expected taxonomic range: Bacteria; Euglenozoa; Opisthokonta
References: PMID 681067, 8257282, 5721923, 15326192, 8885873, 3090435, 9501211, 421954, 12562769

Summary:
Trypanosoma brucei, one of the causative agents of African trypanosomiasis (sleeping sickness), alternates during its life cycle between the bloodstream of its mammalian host and the blood-feeding tsetse fly, Glossina. The parasite exists in different forms during its life cycle. In the mammalian bloodstream it exists as long, slender-forms, while in the insect it appears as stubby forms known as procyclic cells. Profound differences exist in the metabolism of the two forms.

The long slender bloodstream form depends entirely on glycolysis for energy generation and excretes pyruvate as the major end product of carbohydrate metabolism. In the procyclic stage, the end product of glycolysis, pyruvate, is not excreted but further metabolized inside the mitochondrion. pyruvate enters the mitochondrion and is converted by the pyruvate dehydrogenase complex into acetyl-CoA. This acetyl-CoA is not degraded to carbon dioxide via the TCA cycle I (prokaryotic) (even though these enzymes are present in the organism) [PMID 12562769], but is converted instead into acetate [PMID 15326192]. Acetate is the main end product of glucose metabolism in a number of other trypanosomatides, such as Leishmania infantum and Leishmania mexicana [PMID 9501211].

Acetate formation is carried out by acetyl:succinate CoA-transferase (ASCT), an enzyme that transfers the CoA group from acetyl-CoA to succinate, producing succinyl-CoA. Since succinyl-CoA can be restored to succinate, the pathway has been named ASCT cycle. A knockout mutant of Trypanosoma brucei depleted for ASCT showed a reduced acetate production, supporting the role of this enzyme in acetate production. However, ASCT mutants still excrete acetate from glucose metabolism, implying that ASCT is not the only acetate-producing pathway in this parasite [PMID 15326192].

Occurrence of the ASCT cycle in mitochondria is very restricted; it has only been found in trypanosomatid and some parasitic helminths such as Fasciola hepatica [PMID 5721923, 681067, 421954, 8885873].

ASCT is found in several other organisms that do not have mitochondria, including the hydrogenosome-containing trichomonads (such as Tritrichomonas suis and Trichomonas vaginalis [PMID 3090435]) and the anaerobic fungus Neocallimastix sp. LM-2[PMID 8257282]. Since these organisms do not have the pyruvate decarboxylation to acetyl CoA, they use a different pathway (see the pathway pyruvate fermentation to acetate VI).
